Relations of Homo sapiens DDAH1 in HumanCyc, through Pathway Commons
These relations were computed from reaction records, so a cited paper may support only one of the underlying steps.

DDAH1 catalyses a step that precedes the step catalysed by ASS1 [PMID 518841, 6766737, 9874257, 17496144, 18171027, 18263583 and 5 more].
DDAH1 controls consumption of N(omega),N(omega)-dimethyl-L-argininium(1+) [PMID 9874257, 18171027, 19663506, 21898353, 37296100].
DDAH1 controls production of L-citrulline zwitterion [PMID 9874257, 18171027, 19663506, 21898353, 37296100]; dimethylaminium [PMID 9874257].